Reaction: CO2 + 2-phenylacetaldehyde = ADP + 3-phenylpyruvate
Not balanced or not checked.
Compounds:
- CO2 (MNXM13; chebi:16526), CO2, charge 0, SMILES O=C=O
- 2-phenylacetaldehyde (MNXM473; chebi:16424), C8H8O, charge 0, SMILES O=CCC1=CC=CC=C1
- ADP (MNXM40333; chebi:456216), C10H12N5O10P2, charge -3, SMILES NC1=NC=NC2=C1N=CN2[C@@H]1O[C@H](COP(=O)([O-])OP(=O)([O-])[O-])[C@@H](O)[C@H]1O
- 3-phenylpyruvate (MNXM730221; chebi:18005), C9H7O3, charge -1, SMILES O=C([O-])C(=O)CC1=CC=CC=C1

The same reaction in each source database:
- ModelSEED: ADP + Phenylpyruvate = CO2 + alpha-Tolualdehyde

Names: phenylpyruvate carboxy-lyase (phenylacetaldehyde-forming); R01377_c
EC numbers: 4.1.1.-
Source identifiers: ModelSEED rxn31656
MetaNetX MNXR179971
